Ligand: ANTXR1
Organism: Homo sapiens
Protein name: Anthrax toxin receptor 1

Receptors in cell-cell communication lists:
- TREML2 (Trem-like transcript 2 protein): listed by NicheNet v2